Pathway: L-proline biosynthesis
Organism: Drosophila melanogaster (Fruit fly)

Class: Amino-acid biosynthesis

Sub-pathway: L-glutamate 5-semialdehyde from L-ornithine
Step 1 of 1: Ornithine aminotransferase, mitochondrial, gene Oat, UniProt Q9VW26, EC 2.6.1.13
  a 2-oxocarboxylate + L-ornithine = L-glutamate 5-semialdehyde + an L-alpha-amino acid [RHEA:13877]
  Cofactors: pyridoxal 5'-phosphate
  Location: Mitochondrion matrix
